cobalt-factor III methyltransferase
KEGG ortholog K21479
Symbol: cbiH60
EC: 2.1.1.272

Reactions catalysed
- S-Adenosyl-L-methionine + Cobalt-factor III + Reduced acceptor <=> S-Adenosyl-L-homocysteine + Cobalt-precorrin 4 + Acceptor (R11580)

Pathways
- Porphyrin metabolism (map00860)
- Metabolic pathways (map01100)
- Biosynthesis of cofactors (map01240)

Modules
- Cobalamin biosynthesis, anaerobic, uroporphyrinogen III => sirohydrochlorin => cobyrinate a,c-diamide (M00924)

Functional classification
- Enzymes > 2. Transferases > 2.1  Transferring one-carbon groups > 2.1.1  Methyltransferases > 2.1.1.272  cobalt-factor III methyltransferase

Cross-references
- COG: COG1010 COG1251

References
- Raux E et al. Cobalamin (vitamin B12) biosynthesis: identification and characterization of a Bacillus megaterium cobI operon. Biochem J 335 ( Pt 1):159-66 (1998) PMID:9742225
- Moore SJ et al. Characterization of the enzyme CbiH60 involved in anaerobic ring contraction of the cobalamin (vitamin B12) biosynthetic pathway. J Biol Chem 288:297-305 (2013) doi:10.1074/jbc.M112.422535
